TBL1Y (transducin (beta)-like 1, Y-linked)
Signalling relations curated in SPIKE. Organism: Homo sapiens.

Member of: SMRT-HDAC3 (complex); NCOR-HDAC3 (complex); TBL1X/TBL1Y (family)